Candidate Homo sapiens genes, from OCR of the figure and alias matching: KEAP1, SRXN1, NQO1, TXNRD1, GCLM, PGD, GSTM1, G6PD, FTH1, SLC40A1, GPX4

Caption: Mechanism of Nrf2 regulation in the treatment of renal I/R. In physiological condition Nrf2 binds to Kelch-like ECH-associated protein-1 (Keap1) in the cytoplasm and is degraded by ubiquitin-proteasome pathway. During renal I/R the hyperactivation of Nrf2 by CDDO, H2S, water-soluble H2S donor (such as GYY4137) leads to nuclear traslocation of Nrf2 that binds to antioxidant response elements and activates transcription of the genes encoding proteins involved in antioxidants mechanisms and iron metabolism thereby preventing the ROS-mediated tubular damage and the ferroptotic cascade.
Paper: Oxidative Stress and Ischemia/Reperfusion Injury in Kidney Transplantation: Focus on Ferroptosis, Mitophagy and New Antioxidants. Simona Granata, et al. Antioxidants (Basel). 2022 Apr;11(4):769. PMC9024672, F2
Pathway figure: Oxidative Stress and Ischemia/Reperfusion Injury in Kidney Transplantation: Focus on Ferroptosis, Mitophagy and New Antioxidants
